polyribonucleotide ligase (cyclizing, AMP-forming)
KEGG reaction R00436

Equation:
ATP + RNA <=> AMP + Diphosphate + RNA(circular)

Compounds:
ATP (C00002, C10H16N5O13P3)
Diphosphate (C00013, H4P2O7)
AMP (C00020, C10H14N5O7P)
RNA (C00046, C10H18O13P2R2(C5H8O6PR)n)
RNA(circular) (C02073, C10H16O12P2R2(C5H8O6PR)n)

Substrate-product pairs:
RNA / RNA(circular) (RC00296)

Enzymes:
RNA ligase (ATP) (EC 6.5.1.3)
